Pathway figure: Regulatory role of AP-2B in monoaminergic neurotransmitter systems: insights on its signalling pathway, linked disorders and theragnostic potential
Paper: The regulatory role of AP-2β in monoaminergic neurotransmitter systems: insights on its signalling pathway, linked disorders and theragnostic potential. Mohamed H. Al-Sabri, et al. Cell Biosci. 2022;12:151. PMC9461128, F5
Text mining of the figure suggests these Homo sapiens genes: TF, KCTD15, KCTD1, YEATS4, CITED2
Text mining of the figure suggests these Mus musculus genes: Kctd15, Kctd1, Yeats4, Cited2

Caption: Possible sites and targets that can be potentially exploited to modulate AP-2β activities and/or levels. One proposal for modulating AP-2β is through protein–protein interactions whereby co-activators/suppressors bind to the transactivation domain and modify AP-2β transcription activity and DNA-binding activities, as indicated within the yellow square. Inducing degradation of AP-2β could be achieved through designing peptide inhibitors binding selectively to its transactivation domain to form a non-functional complex or by enhancing PKD phosphorylation of AP-2β [] or by developing specific monoclonal antibodies that can bind and inactivate AP-2β. By contrast, enhancing AP-2β activity could be feasible by designing artificial transcription factor analogues (TFA) that can act as AP-2β agonists. Some monoaminergic drugs, such as phenelzine and citalopram, also have been shown to alter the brain levels of AP-2β [, ]] while tetracycline induces its gene expression[]. KCTD1 & KCTD15: potassium channel tetramerization domain 1 & 15; UBC9: ubiquitin carrier protein 9; HIF-2α: hypoxia-inducible factor-2alpha; YEATS4: YEATS domain-containing protein 4; CITED2 & 4: Cpb/p300-interacting transactivator 2 & 4; PKD: the protein kinase D; DAG: diacylglycerol. The Figure was created with BioRender.com
